# nuclear receptor subfamily 4 group A member 2
KEGG ortholog K08558
Symbol: NR4A2, NURR1

## Pathways
* map04900 (map04900)
* Aldosterone synthesis and secretion (map04925)
* Parathyroid hormone synthesis, secretion and action (map04928)

## Diseases
* Intellectual developmental disorder with language impairment and early-onset dopa-responsive dystonia-parkinsonism (H02962)

## Functional classification
* KEGG Orthology (KO) > Brite Hierarchies > Protein families: genetic information processing > Transcription factors
* KEGG Orthology (KO) > Brite Hierarchies > Protein families: signaling and cellular processes > Nuclear receptors
* Transcription factors > Eukaryotic type > Zinc finger > Cys4 nerve growth factor IB-like
* Nuclear receptors > 4. Nerve growth factor IB like > 4A. Nerve growth factor IB like receptor

## Genes in model organisms
* Homo sapiens (human): NR4A2
* Mus musculus (house mouse): Nr4a2
* Drosophila melanogaster (fruit fly): Hr38
* Caenorhabditis elegans (nematode): nhr-6
* Rattus norvegicus (rat): Nr4a2
* Danio rerio (zebrafish): nr4a2a, nr4a2b

## References
* Ranhotra HS. The NR4A orphan nuclear receptors: mediators in metabolism and diseases. J Recept Signal Transduct Res 35:184-8 (2015) doi:10.3109/10799893.2014.948555
* Mages HW et al. NOT, a human immediate-early response gene closely related to the steroid/thyroid hormone receptor NAK1/TR3. Mol Endocrinol 8:1583-91 (1994) PMID:7877627
